Proposed model of hypoxia-induced cellular processes presumably leading to antifolate resistance
Severe hypoxia induces complete antifolate resistance in carcinoma cells due to cell cycle arrest. S Raz, et al. Cell Death Dis. 2014 Feb;5(2):e1067. PMC3944254, F5

Proposed model of hypoxia-induced cellular processes presumably leading to antifolate resistance. Representation of the cellular proteins in the biosynthesis of nucleotides and folate metabolic pathway that are affected (i.e., silenced or inactivated) by oxygen deprivation. These alterations presumably result in a decreased intracellular pool of (deoxy)nucleotides leading to inhibition of DNA replication and cell cycle arrest. Consequently, these non-dividing cells become refractory to antifolates

Automatic matches of the figure's words to Homo sapiens gene names (unchecked): CAD, FPGS, DHFR
